Necap2: innate immunity interactions
Curated in InnateDB. Organism: Mus musculus.

Irf8 interacts with Necap2 (physical association; Necap2 dna). chromatin immunoprecipitation array, macrophage, ascites, PMID 21731497